Positive transcription elongation factor B complex
Organism: Drosophila melanogaster
Complex Portal accession: CPX-2432

A serine kinase complex that phosphorylates elongation pausing factors such as DSIF (CPX-2429) and NELF (CPX-2430) and Ser-2 and Ser-5 of RNA polymerase II (RNA Pol II) heptapeptide repeat, thus positively regulating productive mRNA elongation through the gene body after promoter-proximal pausing of RNA Pol II. Involved in cotranscriptional histone modification, mRNA processing and mRNA export.

Gene Ontology: cyclin-dependent protein serine/threonine kinase activity (GO:0004693); RNA polymerase II CTD heptapeptide repeat kinase activity (GO:0008353); RNA polymerase II-specific DNA-binding transcription factor binding (GO:0061629); cyclin/CDK positive transcription elongation factor complex (GO:0008024); nucleus (GO:0005634)

Components:
Cdk9 (UniProt O17432)
CycT (Cyclin-T, UniProt O96433)

EC: 2.7.11.23, 2.7.11.22, RHEA:10216
Rhea reactions: RHEA:46608, RHEA:17989
Evidence: biological system reconstruction evidence based on inference from background scientific knowledge used in manual assertion (ECO:0005547)
References: PMID 9593731